One lipid class (a kind of Isogloboside iGb3Cer), from SwissLipids.
SMILES: [C@H]([C@@H]([C@@H](CCCCCCCCCCCCCC)O)O)(NC(=O)*)CO[C@@H]1O[C@@H]([C@@H](O[C@H]2[C@@H]([C@@H](O[C@@H]3[C@@H]([C@H]([C@@H](O)[C@H](O3)CO)O)O)[C@H]([C@@H](CO)O2)O)O)[C@@H]([C@H]1O)O)CO

This is Isogloboside iGb3Cer (t18:0).